A compound

[Properties]
* Formula: C20H19N3. HCl
* Exact mass: 337.1346
* Mol weight: 337.84

Name of this compound: Magenta
KEGG compound C19252
Also called: Fuchsin; Rosaniline hydrochloride

[Cross-references]
* CAS: 632-99-5
* PubChem: 124489924
